Equation: Co-precorrin-6B + S-adenosyl-L-methionine = Co-precorrin-7 + S-adenosyl-L-homocysteine + CO2
Participants:
- Co-precorrin-6B [cobalt-precorrin-6B(7−)]: CHEBI:72780; formula C44H47CoN4O16, charge -7; SMILES C[C@]1(CC(=O)[O-])C(CCC(=O)[O-])=C2C[C@@]3(C)C(CC(=O)[O-])=C(CCC(=O)[O-])C4=[N+]3[Co-2]35N6C(=CC1=[N+]23)[C@@H](CCC(=O)[O-])[C@](C)(CC(=O)[O-])[C@]6(C)[C@H]1[C@H](CC(=O)[O-])[C@@](C)(CCC(=O)[O-])C(=[N+]15)C4
- S-adenosyl-L-methionine [S-adenosyl-L-methionine zwitterion]: CHEBI:59789; formula C15H23N6O5S, charge 1; SMILES C[S+](CC[C@H]([NH3+])C(=O)[O-])C[C@H]1O[C@@H](n2cnc3c(N)ncnc32)[C@H](O)[C@@H]1O
- Co-precorrin-7 [cobalt-precorrin-7(7−)]: CHEBI:70791; formula C44H50CoN4O14, charge -6; SMILES CC1=C(CCC(=O)[O-])C2=[N+]3[C@@]1(C)CC1=C(CCC(=O)[O-])[C@](C)(CC(=O)[O-])C4=[N+]1[Co-2]31N3C(=C4)[C@@H](CCC(=O)[O-])[C@](C)(CC(=O)[O-])[C@]3(C)[C@H]3[C@H](CC(=O)[O-])[C@@](C)(CCC(=O)[O-])C(=[N+]31)C2C
- S-adenosyl-L-homocysteine [S-adenosyl-L-homocysteine zwitterion]: CHEBI:57856; formula C14H20N6O5S, charge 0; SMILES Nc1ncnc2c1ncn2[C@@H]1O[C@H](CSCC[C@H]([NH3+])C(=O)[O-])[C@@H](O)[C@H]1O
- CO2 [carbon dioxide]: CHEBI:16526; formula CO2, charge 0; SMILES O=C=O
Reaction SMILES (left to right): [H][C@]12[C@H](CC(=O)[O-])[C@@](C)(CCC(=O)[O-])C3=[N+]1[Co-2]14N5/C(=C\C6=[N+]1C(=C(CCC(=O)[O-])[C@]6(C)CC(=O)[O-])C[C@@]1(C)C(CC(=O)[O-])=C(CCC(=O)[O-])C(=[N+]14)C3)[C@@H](CCC(=O)[O-])[C@](C)(CC(=O)[O-])[C@@]52C.C[S+](CC[C@H]([NH3+])C(=O)[O-])C[C@H]1O[C@@H](N2C=NC3=C2N=CN=C3N)[C@H](O)[C@@H]1O>>[H][C@]12[C@H](CC(=O)[O-])[C@@](C)(CCC(=O)[O-])C3=[N+]1[Co-2]14N5/C(=C\C6=[N+]1C(=C(CCC(=O)[O-])[C@]6(C)CC(=O)[O-])C[C@@]1(C)C(C)=C(CCC(=O)[O-])C(=[N+]14)C3C)[C@@H](CCC(=O)[O-])[C@](C)(CC(=O)[O-])[C@@]52C.NC1=NC=NC2=C1N=CN2[C@@H]1O[C@H](CSCC[C@H]([NH3+])C(=O)[O-])[C@@H](O)[C@H]1O.O=C=O
Status: approved, chemically balanced.

Enzymes curated in Swiss-Prot (28 proteins, 28 organisms):
- Priestia megaterium (Bacillus megaterium): cbiET (O87694; experimental; PMID:23922391)
- Archaeoglobus fulgidus (strain ATCC 49558 / DSM 4304 / JCM 9628 / NBRC 100126 / VC-16): cbiT (O29526; by sequence model)
- Halobacterium salinarum (strain ATCC 700922 / JCM 11081 / NRC-1) (Halobacterium halobium): cbiT (Q9HPN4; by sequence model)
- Methanobrevibacter smithii (strain ATCC 35061 / DSM 861 / OCM 144 / PS): cbiT (A5UJR5; by sequence model)
- Methanocaldococcus jannaschii (strain ATCC 43067 / DSM 2661 / JAL-1 / JCM 10045 / NBRC 100440) (Methanococcus jannaschii): cbiT (Q57836; by sequence model)
- Methanococcus maripaludis (strain C5 / ATCC BAA-1333): cbiT (A4FWV6; by sequence model)
- Methanococcus maripaludis (strain C6 / ATCC BAA-1332): cbiT (A9AA91; by sequence model)
- Methanococcus maripaludis (strain C7 / ATCC BAA-1331): cbiT (A6VGG1; by sequence model)
- Methanococcus maripaludis (strain DSM 14266 / JCM 13030 / NBRC 101832 / S2 / LL): cbiT (P61820; by sequence model)
- Methanococcus vannielii (strain ATCC 35089 / DSM 1224 / JCM 13029 / OCM 148 / SB): cbiT (A6UPM1; by sequence model)
- Methanosarcina acetivorans (strain ATCC 35395 / DSM 2834 / JCM 12185 / C2A): cbiT (Q8TI93; by sequence model)
- Methanosarcina mazei (strain ATCC BAA-159 / DSM 3647 / Goe1 / Go1 / JCM 11833 / OCM 88) (Methanosarcina frisia): cbiT (Q8PY64; by sequence model)
- Methanothermobacter thermautotrophicus (strain ATCC 29096 / DSM 1053 / JCM 10044 / NBRC 100330 / Delta H) (Methanobacterium thermoautotrophicum): cbiT (O26249; by sequence model)
- Pyrobaculum aerophilum (strain ATCC 51768 / DSM 7523 / JCM 9630 / CIP 104966 / NBRC 100827 / IM2): cbiT (Q8ZZA9; by sequence model)
- Pyrobaculum calidifontis (strain DSM 21063 / JCM 11548 / VA1): cbiT (A3MWC5; by sequence model)
- Saccharolobus islandicus (strain L.S.2.15 / Lassen #1) (Sulfolobus islandicus): cbiT (C3MJI5; by sequence model)
- Saccharolobus islandicus (strain M.14.25 / Kamchatka #1) (Sulfolobus islandicus): cbiT (C3MTW8; by sequence model)
- Saccharolobus islandicus (strain M.16.27) (Sulfolobus islandicus): cbiT (C3N0H8; by sequence model)
- Saccharolobus islandicus (strain M.16.4 / Kamchatka #3) (Sulfolobus islandicus): cbiT (C4KJM8; by sequence model)
- Saccharolobus islandicus (strain Y.G.57.14 / Yellowstone #1) (Sulfolobus islandicus): cbiT (C3N8G6; by sequence model)
- Saccharolobus islandicus (strain Y.N.15.51 / Yellowstone #2) (Sulfolobus islandicus): cbiT (C3NJQ5; by sequence model)
- Saccharolobus solfataricus (strain ATCC 35092 / DSM 1617 / JCM 11322 / P2) (Sulfolobus solfataricus): cbiT (Q97WC7; by sequence model)
- Salmonella typhi: cbiT (Q8Z5M9)
- Salmonella typhimurium (strain LT2 / SGSC1412 / ATCC 700720): cbiT (Q05632)
- Sulfolobus acidocaldarius (strain ATCC 33909 / DSM 639 / JCM 8929 / NBRC 15157 / NCIMB 11770): cbiT (Q4JBL7; by sequence model)
- Sulfurisphaera tokodaii (strain DSM 16993 / JCM 10545 / NBRC 100140 / 7) (Sulfolobus tokodaii): cbiT (Q96ZL5; by sequence model)
- Thermoplasma acidophilum (strain ATCC 25905 / DSM 1728 / JCM 9062 / NBRC 15155 / AMRC-C165): cbiT (Q9HKE4; by sequence model)
- Thermoplasma volcanium (strain ATCC 51530 / DSM 4299 / JCM 9571 / NBRC 15438 / GSS1): cbiT (Q97A64; by sequence model)

Literature: PMID:16198574, PMID:12429089

Enzyme classification: EC 2.1.1.196, cobalt-precorrin-6B (C(15))-methyltransferase [decarboxylating]
Gene Ontology function: GO:0043776 cobalt-precorrin-6B C5-methyltransferase activity
Cross-references: MetaCyc RXN-8766
Rhea entry RHEA:36067.
